ReN 1869
organism not stated, Comparative Toxicogenomics Database, MeSH C450800

Interactions in context:
- ReN 1869 binds to and results in decreased activity of HRH1 protein (PMID 15112866)
